Operon: treR
Organism: Escherichia coli K-12 MG1655
Source: RegulonDB 14.5
Location: 4466299-4467246, reverse strand
Promoter sequences: the transcription start is the capital letter

Genes in order:
1. treR (b4241): DNA-binding transcriptional repressor TreR

Transcription units:
- treR, from promoter treRp2 (sigma70), start -29 from treR, sequence aaccaacgataaaccagactttacccattgctgaatgcacgggtaacgttaggctcaaatAattaaacaacacgttacagg; ends at a mapped terminator. Strong evidence, PMID 9148912.
- treR, from promoter treRp3 (sigma70), start -33 from treR, sequence actaaaccaacgataaaccagactttacccattgctgaatgcacgggtaacgttaggctcAaataattaaacaacacgtta; repressed by PhoP-phosphorylated; ends at a mapped terminator. Strong evidence, PMID 9148912.
- treR, from promoter treRp4 (sigma70), start -101 from treR, sequence gcgccgcaaataataaggagaatccaataatattcgtagcatctatggcgatataataccTgctgacaactaaaccaacga; repressed by PhoP-phosphorylated; ends at a mapped terminator. Strong evidence, PMID 9148912.
- treR, from promoter treRp1 (sigma70), start -25 from treR, sequence aacgataaaccagactttacccattgctgaatgcacgggtaacgttaggctcaaataattAaacaacacgttacaggacaa; ends at a mapped terminator. Strong evidence, PMID 9148912.
